MNXR101563: Inositol-1,3-bisphosphate 3-phosphatase

Reaction: 1D-myo-inositol 1,3-bisphosphate + H2O = 1D-myo-inositol 1-phosphate + phosphate
Mass and charge balanced.
Compounds:
- 1D-myo-inositol 1,3-bisphosphate (MNXM1103624; chebi:83242), C6H10O12P2, charge -4, SMILES O=P([O-])([O-])O[C@@H]1[C@H](O)[C@H](OP(=O)([O-])[O-])[C@@H](O)[C@H](O)[C@H]1O
- H2O (WATER; mnx:WATER), H2O, charge 0, SMILES [H]O[H]
- 1D-myo-inositol 1-phosphate (MNXM1364687; chebi:58433), C6H11O9P, charge -2, SMILES O=P([O-])([O-])O[C@@H]1[C@H](O)[C@H](O)[C@@H](O)[C@H](O)[C@H]1O
- phosphate (MNXM9; chebi:43474), HO4P, charge -2, SMILES [H]OP(=O)([O-])[O-]
EC numbers: 3.1.3.64 (phosphatidylinositol-3-phosphatase)

The same reaction in each source database:
- BiGG MI13PP (Inositol-1,3-bisphosphate 3-phosphatase): 1D-myo-Inositol 1-phosphate + Phosphate = H2O H2O + 1D-myo-Inositol 1,3-bisphosphate
- KEGG R03330 (D-myo-inositol-1,3-bisphosphate 3-phosphohydrolase): D-myo-Inositol 1,3-bisphosphate + H2O <=> Inositol 1-phosphate + Orthophosphate
- Rhea 57840: 1D-myo-inositol 1,3-bisphosphate + H2O = 1D-myo-inositol 1-phosphate + phosphate
- SABIO-RK 3140: H2O + D-myo-Inositol 1,3-bisphosphate = Phosphate + 1D-myo-Inositol 1-phosphate
- ModelSEED rxn02388 (D-myo-Inositol-1,3-bisphosphate 3-phosphohydrolase; R03330): H2O + Inositol 1,3-bisphosphate = Phosphate + Inositol 1-phosphate
- VMH MI13PP: Water + 1D-myo-Inositol 1,3-bisphosphate => hydrogenphosphate + 1D-myo-inositol 1-phosphate(2-)
